MNXR107990: (R)-pantolactone:acceptor oxidoreductase (flavin-containing)

Reaction: Reduced acceptor + 2-dehydropantolactone = (R)-pantolactone + Acceptor
Not balanced or not checked.
EC numbers: 1.1.99.27 ((R)-pantolactone dehydrogenase (flavin))

The same reaction in each source database:
- KEGG R03156 ((R)-pantolactone:acceptor oxidoreductase (flavin-containing)): (R)-Pantolactone + Acceptor <=> Dihydro-4,4-dimethyl-2,3-furandione + Reduced acceptor
